Reaction: (E)-cinnamaldehyde (MNXM1364446) + O2 (MNXM735438) = (E)-cinnamate (MNXM1371727) + H2O2 (MNXM732620)
Not balanced or not checked.

The same reaction in each source database:
- ModelSEED: O2 + Cinnamaldehyde = H2O2 + (E)-Cinnamate

Names: RXN-8089; reac_1010

Source identifiers: ModelSEED rxn30943
MetaNetX MNXR179520
